Relations of Homo sapiens XPOTP1 in Comparative Toxicogenomics Database, through Pathway Commons

XPOTP1 is affected by aristolochic acid A [PMID 33212167]; sodium arsenite [PMID 34032870].